PNLIP (Homo sapiens): relations recorded in Comparative Toxicogenomics Database
This database curates links between chemicals and genes. Its gene-to-gene pairs are inferred by rule, often only because both genes are linked to the same chemical, so the cited papers may not show a direct effect.

PNLIP controls consumption of 1,2-didecanoylglycerol [PMID 9822688]; triglyceride [PMID 1379598, 1783385, 2066663, 2318975, 2753032, 3304425 and 9 more].
PNLIP has its state changed by CCK [PMID 11408251].
PNLIP is affected by 17beta-hydroxy-5alpha-androstan-3-one [PMID 29581250]; CGP 52608 [PMID 28238834]; benzo[a]pyrene [PMID 27901495]; calcitriol [PMID 21592394]; doxorubicin [PMID 29803840]; orlistat [PMID 10095983, 11408251, 12381337, 15158758, 18362845, 19346257 and 1 more]; p-hydroxybenzyl alcohol [PMID 30273962]; taurodeoxycholic acid [PMID 19346257]; testosterone [PMID 21592394]; valproic acid [PMID 29501571].
PNLIP is in a complex with RORA.